Reaction: Acrolein + NADPH <-> NADP+ + 2-Propen-1-ol (SABIO-RK)

Cryptococcus flavus: aldehyde reductase (EC 1.1.1.21).
  - Acrolein + NADPH => NADP+ + 2-Propen-1-ol; rate law Michaelis-Menten; recombinant; pH 7, 25 °C; Km(Acrolein) 0.0033 M, concentration(NADPH) 0.00022 M, kcat 21.5 s^-1, kcat/Km(Acrolein) 6600 M^-1 s^-1